EC 2.3.1.303: alpha-L-Rha-(1->2)-alpha-D-Man-(1->2)-alpha-D-Man-(1->3)-alpha-D-Gal-PP-Und 2(IV)-O-acetyltransferase

Reaction catalysed:
- alpha-L-Rha-(1->2)-alpha-D-Man-(1->2)-alpha-D-Man-(1->3)-alpha-D-Gal-di-trans,octa-cis-undecaprenyl diphosphate + acetyl-CoA = alpha-L-2OAcRha-(1->2)-alpha-D-Man-(1->2)-alpha-D-Man-(1->3)-alpha-D-Gal-di-trans,octa-cis-undecaprenyl diphosphate + CoA
Comments:
- The enzyme, present in Salmonella strains that belong to group C2, participates in the biosynthesis of the repeat unit of O antigens produced by these strains.
Class: Transferases (EC 2.-.-.-) > Acyltransferases (EC 2.3.-.-) > Transferring groups other than amino-acyl groups (EC 2.3.1.-)
Rhea reactions: alpha-L-Rha-(1->2)-alpha-D-Man-(1->2)-alpha-D-Man-(1->3)-alpha-D-Gal-di-trans,octa-cis-undecaprenyl diphosphate + acetyl-CoA = alpha-L-2OAcRha-(1->2)-alpha-D-Man-(1->2)-alpha-D-Man-(1->3)-alpha-D-Gal-di-trans,octa-cis-undecaprenyl diphosphate + CoA (RHEA:66948)
